Ortholog: translation initiation factor 1A
KEGG ortholog K03236
Symbol: EIF1A

Functional classification
* KEGG Orthology (KO) > Brite Hierarchies > Protein families: genetic information processing > Translation factors
* Translation factors > Eukaryotic type > Initiation factors > eIF-1

Genes in model organisms
* Homo sapiens (human): 101060318, 124905557, EIF1AX, EIF1AY
* Mus musculus (house mouse): Eif1ad3, Eif1ad4, Eif1ad14, Eif1ad5, Eif1ad18, Eif1ad6, Eif1ad13, Eif1ad19, Eif1a, Eif1ad15, Eif1ad7, Eif1ad2, Eif1ad12, Eif1ad16, Eif1ax, Eif1ad8
* Drosophila melanogaster (fruit fly): eIF1A
* Caenorhabditis elegans (nematode): eif-1.A
* Saccharomyces cerevisiae (budding yeast): TIF11
* Arabidopsis thaliana (thale cress): AT2G04520, AT5G35680
* Rattus norvegicus (rat): Eif1ax, Eif1a
* Danio rerio (zebrafish): eif1axb, eif1axa
* Schizosaccharomyces pombe (fission yeast): tif11
* Oryza sativa japonica (Japanese rice): 4329091, 4340958

Cross-references
* COG: COG0361
* GO: 0003743

References
* Mitchell SF and Lorsch JR. Should I stay or should I go? Eukaryotic translation initiation factors 1 and 1A control start codon recognition. J Biol Chem 283:27345-9 (2008) doi:10.1074/jbc.R800031200
* Acker MG et al. Interaction between eukaryotic initiation factors 1A and 5B is required for efficient ribosomal subunit joining. J Biol Chem 281:8469-75 (2006) doi:10.1074/jbc.M600210200
